Platelet-derived growth factor CC complex
Organism: Homo sapiens
Complex Portal accession: CPX-2879
Also called: PDGFC complex; PDGF-CC complex; PDGF-CC homodimer; Platelet-derived growth factor CC homodimer
Assembly: Homodimer

C-chain of the platelet-derived growth factor (PDGF). Binds to and activates PDGF receptor alpha (PDGFRalpha, P16234) and beta (PDGFRbeta, P09619) subunits by inducing receptor dimerisation and tyrosine phosphorylation. Is a potent mitogen for cells of mesenchymal origin. Plays an essential role in the regulation of embryonic development, cell proliferation, cell migration, survival and chemotaxis. Required for normal skeleton formation during embryonic development, especially for normal development of the craniofacial skeleton and for normal development of the palate. Required for normal skin morphogenesis during embryonic development. Plays an important role in wound healing, where it appears to be involved in three stages: inflammation, proliferation and remodeling. Plays an important role in angiogenesis and blood vessel development. Involved in fibrotic processes, in which transformation of interstitial fibroblasts into myofibroblasts plus collagen deposition occurs. The CUB domain has mitogenic activity in coronary artery smooth muscle cells, suggesting a role beyond the maintenance of the latency of the PDGF domain. In the nucleus, PDGFC seems to have additional function.

Properties: Homodimer. Binds to PDGF receptor alpha and beta homo- and heterodimers (CPX-2887, CPX-2888, CPX-2891). Assembled into disulphide-linked dimers in the endoplasmic reticulum as inactive precursors. Proteolytic processing is necessary for activation and biological function in the exocytic pathway.

Gene Ontology: platelet-derived growth factor receptor binding (GO:0005161); platelet-derived growth factor receptor signaling pathway (GO:0048008); growth factor activity (GO:0008083); platelet-derived growth factor complex (GO:1990265)

Components:
1. PDGFC (Platelet-derived growth factor C, UniProt Q9NRA1), 2 copies

Reactome: R-HSA-381941
Evidence: physical interaction evidence used in manual assertion (ECO:0000353); intact:EBI-9080081
References: PMID 15207811